Iqgap1 (MGI:MGI:1352757)
Organism: Mus musculus
Type: Gene Ontology causal activity model

Annotated activities:
- Iqgap1 acts causally upstream of or within regulation of cytokine production [PMID 21709260]
- Iqgap1 acts causally upstream of or within negative regulation of dephosphorylation [PMID 21709260]
- Iqgap1 acts causally upstream of or within fibroblast migration [PMID 24841562]
- Iqgap1 has protein binding; input Pjvk [PMID 28089576]
- Iqgap1 has protein binding; input Lamtor3 [PMID 24841562]
- Iqgap1 has protein binding; input Lamtor1 [PMID 24841562]
- Iqgap1 has protein binding; input Cdc42 [PMID 18604197]
- Iqgap1 has small GTPase binding; input Rhoa [PMID 18604197]
Other statements:
- Iqgap1 (located in cell leading edge (part of neuron)) [PMID 16369480]
- Iqgap1 (located in cell leading edge) [PMID 24841562]
- Iqgap1 (located in cell-cell junction (part of mammary gland epithelial cell)) [PMID 18604197]
- Iqgap1 (located in cortical actin cytoskeleton) [PMID 28089576]
- Iqgap1 (located in cytoplasm (part of mammary gland epithelial cell)) [PMID 18604197]
- Iqgap1 (located in cytoplasm) [PMID 14516655]
- Iqgap1 (located in focal adhesion) [PMID 24841562]
- Iqgap1 (located in lateral plasma membrane (part of mammary gland epithelial cell)) [PMID 18604197]
- Iqgap1 (located in neuron projection (part of neuron)) [PMID 16369480]
- Iqgap1 (part of ribonucleoprotein complex) [PMID 21709260]